Regulon: RbsR regulon
Species: Clostridium perfringens ATCC 13124
Database: RegPrecise 3
Biological process: Ribose utilization
Effector: Ribose
Regulator family: LacI
Regulator locus tag: CPF_1879
Regulog: RbsR - Clostridia-1
Regulator type: Transcription factor
Regulation mode: repressor
Size: 4 genes in 1 operons
Method: comparative genomics reconstruction; positions are relative to the first gene's start codon

Regulated operons:
- rbsK-rbsD-rbsA-rbsC. Sites: CTAGTTAATCGGTTCACTGA at -45 (score 4.9); TCACTGAATCGGTTAACTAG at -32 (score 6.5). Genes: rbsK (CPF_1884): Ribokinase (EC 2.7.1.15); rbsD (CPF_1883): D-ribose pyranase (D-ribose mutarotase) (EC 5.5.1.n1); rbsA (CPF_1882): Ribose ABC transport system, ATP-binding protein RbsA (TC 3.A.1.2.1); rbsC (CPF_1881): Ribose ABC transport system, permease protein RbsC (TC 3.A.1.2.1).
